Compound: Cephalomannine
KEGG compound C10579
Also called: Taxol B

Properties
* Formula: C45H53NO14
* Exact mass: 831.3466
* Mol weight: 831.90

Classification
* Phytochemical compounds > Terpenoids > Diterpenoids (C20) > Taxanes

Cross-references
* CAS: 71610-00-9
* PubChem: 12762
* KNApSAcK: C00002323
* NIKKAJI: J55.709I J943.195K
